Curated chemical-gene interactions, Comparative Toxicogenomics Database
Organism: Rattus norvegicus

The compound results in decreased phosphorylation of protein:
- Mapk1, Mapk3, Mtor, Rps6kb1 (PMID 27363783)

The compound results in decreased expression of mRNA:
- Acta2, Col1a1, Timp1 (PMID 27363783)

The compound results in decreased expression of protein:
- Acta2, Bcl2, Timp1 (PMID 27363783)

The compound results in increased cleavage of protein:
- Casp3, Parp1 (PMID 27363783)

The compound results in increased expression of protein:
- Bax (PMID 27363783)

Effects on cell and tissue processes:
- the compound results in decreased activation of protein kinase B activity, in Hepatic Stellate Cells, Cell Line (PMID 27363783)
- the compound results in increased negative regulation of G2/M transition of mitotic cell cycle, in Hepatic Stellate Cells, Cell Line (PMID 27363783)
- the compound results in increased positive regulation of apoptotic process, in Hepatic Stellate Cells, Cell Line (PMID 27363783)
- the compound results in increased positive regulation of collagen biosynthetic process, in Hepatic Stellate Cells, Cell Line (PMID 27363783)
- the compound results in decreased positive regulation of hepatic stellate cell proliferation, in Hepatic Stellate Cells, Cell Line (PMID 27363783)
- the compound results in decreased positive regulation of phosphatidylinositol 3-kinase signaling, in Hepatic Stellate Cells, Cell Line (PMID 27363783)
- the compound results in increased positive regulation of protein serine/threonine kinase activity, in Hepatic Stellate Cells, Cell Line (PMID 27363783)
- the compound results in increased positive regulation of release of cytochrome c from mitochondria, in Hepatic Stellate Cells, Cell Line (PMID 27363783)
- [the compound results in increased positive regulation of release of cytochrome c from mitochondria] which affects the localization of CYCS protein, in Hepatic Stellate Cells, Cell Line (PMID 27363783)

Compound: cucurbitacin E (MeSH C102326)
